OxyR DNA-binding transcriptional dual regulator (Hydrogen peroxide-inducible genes activator, oxyR, UniProt P0ACQ4)

Organism: Escherichia coli K-12

Function
Hydrogen peroxide sensor. Activates the expression of a regulon of hydrogen peroxide-inducible genes such as katG, gor, ahpC, ahpF, oxyS (a regulatory RNA), dps, fur and grxA. OxyR expression is negatively autoregulated by binding to a 43 bp region upstream of its own coding sequence. OxyR is inactivated by reduction of its essential disulfide bond by the product of GrxA, itself positively regulated by OxyR. Has also a positive regulatory effect on the production of surface proteins that control the colony morphology and auto-aggregation ability.

Reactions it takes part in
OxyR DNA-binding transcriptional dual regulator => OxyR DNA-binding transcriptional dual regulator